EC 1.14.16.4: tryptophan 5-monooxygenase (BRENDA) (part 4 of 8)
Reaction: L-tryptophan + tetrahydrobiopterin + O2 = 5-hydroxy-L-tryptophan + 4a-hydroxytetrahydrobiopterin
Purification in Homo sapiens: recombinant pineal enzyme, ammonium sulfate, Pterin-agarose, Sepharose [Kowlessur 1999]; recombinant full-length and N-terminal truncated enzyme [McKinney 2001]; recombinant enzyme [Wang 2002]; Ni-affinity chromatography [Hasegawa 2005]; recombinant His6-MBP-fusion TPH2 wild-type and mutants from Escherichia coli by affinity chromatography, fusion protein cleavage, and gel filtration [Winge 2007]; two chromatography steps [Winge 2007]; purified by amylose resin affinity chromatography [Ogawa 2006]; recombinant His-tagged wild-type and mutant TPH2s from Escherichia coli [Winge 2008]; recombinant GST-tagged TPH2 from Escherichia coli by glutathione affinity chromatography [Kuhn 2007]; by a rapid batch method [McKinney 2009]; by gel filtration and ultrafiltration [Windahl 2009]; HisTrap column chromatography and Superdex 200 gel filtration [Zhang 2016]; dextrin Sepharose column chromatography and Superdex 200 gel filtration [Tidemand 2016]; Ni-NTA column chromatography and Superdex SPX200 gel filtration [Petrassi 2017]
Application in Homo sapiens: medicine (the two distinct serotonin systems in the brain (TPH2) and in the periphery (TPH1) can be targeted independently by pharmacological agents and new therapeutical options are available for psychiatric diseases on one side and disorders of haemostasis and the immune system on the other side) [Walther 2003a]; medicine (TPH2 is a good candidate gene for 5-hydroxytryptophan related psychiatric diseases such as bipolar affective disorders. The two distinnct serotonin systems in the brain (TPH2) and in the periphery (TPH1) can be targeted independently by pharmacological agents and new therapeutical options are available for psychiatric diseases on one side and disorders of haemostasis and the immune system on the other side) [Walther 2003a]; enhancement of L-tryptophan hydroxylation activity of L-phenylalanine 4-hydroxylase from Chromobacterium violaceum using information on the crystal structures of aromatic amino acid hydroxylases including TPH [Kino 2009]; drug development (substituted 3-(4-(1,3,5-triazin-2-yl)-phenyl)-2-aminopropanoic acids as novel TPH1 inhibitors may provide novel treatments for gastrointestinal disorders associated with dysregulation of the serotonergic system, such as chemotherapy-induced emesis and irritable bowel syndrome) [Jin 2009]; medicine (the serotonin transporter gene-linked promoter region 5-HTTLPR and tryptophan hydroxylase-2 genes act in concert to modulate the clinical response to citalopram among children and adolescents with depression and/or anxiety disorders) [Rotberg 2013]
Names used in Homo sapiens: TPH1 [Walther 2003a, McKinney 2005, Gacek 2008, Wilson 2008, Lin 2007, Scheuch 2007, Porter 2008, Tenner 2007, Nakamura 2007, Watanabe 2007, Ham 2007, Jin 2009, Windahl 2009, Zhang 2016, Goldberg 2016b]; TPH2 [Walther 2003a, McKinney 2005, Hasegawa 2005, Zhang 2006, Winge 2007, Hong 2007, Gacek 2008, Lin 2007, Winge 2008, Scheuch 2007, Lopez de Lara 2007, Reuter 2008, Canli 2008, Cichon 2008, Patel 2007, Murphy 2008, Reuter 2007, Tenner 2007, Kuhn 2007, Lenicov 2007, Nakamura 2007, Lim 2007, Clark 2008, Bach-Mizrachi 2008, Haghighi 2008]; TPH2 [Zill 2007, Tzvetkov 2008, McKinney 2009, Windahl 2009, Rotberg 2013, Tidemand 2016, Coyle 2016]; TRpOH [Wang 2002]; TPH [McKinney 2004, Nakamura 2007, Bach-Mizrachi 2008, Kino 2009]; tryptophan hydroxylase 2 [Hasegawa 2005, Zhang 2006, Winge 2007, Hong 2007, Gacek 2008, Lin 2007, Winge 2008, Scheuch 2007, Reuter 2008, Gizatullin 2008, Murphy 2008, Reuter 2007, Tenner 2007, Kuhn 2007, Lim 2007, Haghighi 2008, Zill 2007, McKinney 2009, Calvo 2010, Matthes 2010, Rotberg 2013, Tidemand 2016, Coyle 2016]; tryptophan hydroxylase [Winge 2007, Porter 2008, Nakamura 2007, Bach-Mizrachi 2008, Laurent 2017, Petrassi 2017]; hTPH2 [Ogawa 2006]; tryptophan hydroxylase-2 [Ogawa 2006, Lopez de Lara 2007, Canli 2008, Cichon 2008, Patel 2007, Lenicov 2007, Clark 2008, Bach-Mizrachi 2008, Haghighi 2008, Tzvetkov 2008]; tryptophan hydroxylase 1 [Gacek 2008, Lin 2007, Gizatullin 2008, Tenner 2007, Watanabe 2007, Matthes 2010, Zhang 2016]; tryptophan hydroxylase I [Wilson 2008]; TPH-1 [Gizatullin 2008]; TPH-2 [Gizatullin 2008]; tryptophan hydroxylase-1 [Ham 2007, Goldberg 2016b]; L-tryptophan 5-hydroxylase [Kino 2009]; tryptophan hydroxylase type I [Jin 2009]; tryptophan hydroxylase isoform 1 [Windahl 2009]; tryptophan hydroxylase isoform 2 [Windahl 2009]; TPH1 isoform [Laurent 2017]; TPH2 isoform [Laurent 2017]; TPH-1 (isoform) [Petrassi 2017]; TPH-2 (isoform) [Petrassi 2017]
KM (mM) in Homo sapiens: 0.0075 L-tryptophan TPH as fusion protein with maltose-binding protein expressed in Escherichia coli [McKinney 2004]; 0.0185 L-tryptophan TPH expressed in Pichia pastoris [McKinney 2004]; 0.027 (6R)-L-erytho-5,6,7,8-tetrahydrobiopterin TPH as fusion protein with maltose-binding protein expressed in Escherichia coli [McKinney 2004]; 0.039 (6R)-L-erytho-5,6,7,8-tetrahydrobiopterin TPH expressed in Pichia pastoris [McKinney 2004]; kinetic mechanism of isozyme TPH1 [Nakamura 2007]; kinetic mechanism of isozyme TPH2 [Nakamura 2007]
Specific activity (µmol/min/mg) in Homo sapiens: 0.0214 TPH expressed in Pichia pastoris [McKinney 2004]; 0.296 TPH as fusion protein with maltose-binding protein expressed in Escherichia coli [McKinney 2004]

Protein in Mus musculus: studied in [Hasegawa 1987, Fujisawa 1987b, Nakata 1982a, Park 1994, Hasegawa 2005, Zhang 2006, Cervo 2005, Shi 2008, Peter 2007, Kuhn 2011, Matthes 2010, Nowak 2012, Laurent 2017, Iida 2015]; mastocytoma cell line P-815 [Naoi 1994]; transgenic mice containing exon 1 of the human huntigton gene [Yohrling 2002]; Tph2 (Q8CGV2) [Walther 2003b, Zhang 2004]; C57Bl/6, 129X1/SvJ, DBA/2, and BALB/cJ mice, genes Tph1 and Tph2 encoding isozymes TPH1 and TPH2, respectively [Izikki 2007]; senescence-accelerated prone mouse 6, i.e. SAMP6 [Niimi 2008]; DBA/2J, DBA/2N and BALB/c mice carrying the 1473G allele, and C57BL/6J and C57BL/6N mice carrying the 1473C allele [Calcagno 2007]; isozymes TPH1 and TPH2 [Liu 2008]; Tph1 (P17532), Tph2 (Q8CGV2) (Tph1 (P17532): TPH1; isozyme TPH1; Tph2 (Q8CGV2): TPH2; isozyme TPH2) [Nakamura 2007]; C57/BL6 mice [Clark 2008]; Tph2 (Q8CGV2) (F2 hybrids of strains C57BL/6 and CC57BR) [Kulikov 2007]; C57-albino male mice [Jin 2009]; male C57BL/6 mice [Heydendael 2009]
Natural substrates and products in Mus musculus: L-tryptophan + tetrahydropteridine + O2 -> 5-hydroxy-L-tryptophan + dihydropteridine + H2O (believed to be the rate-limeting enzyme in the biosynthesis of serotonin in the central nervous system) [Fujisawa 1987b]; L-tryptophan + tetrahydropteridine + O2 -> 5-hydroxy-L-tryptophan + dihydropteridine + H2O (tryptophan hydroxylase-2 controls brain serotonin synthesis) [Zhang 2004]; L-tryptophan + (6R)-L-erythro-5,6,7,8-tetrahydrobiopterin + O2 -> 5-hydroxy-L-tryptophan + 4a-hydroxytetrahydrobiopterin [Zhang 2006, Cervo 2005]; L-tryptophan + tetrahydrobiopterin + O2 -> 5-hydroxy-L-tryptophan + 4a-hydroxytetrahydrobiopterin (TPH is involved in 5-hydroxytryptamine biosynthesis) [Izikki 2007]; emotional behavior and expression pattern tryptophan hydroxylase is altered in senescence-accelerated prone mouse 6, which show increased serotonin levels, overview [Niimi 2008]; L-tryptophan + tetrahydrobiopterin + O2 -> 5-hydroxy-L-tryptophan + 4a-hydroxytetrahydrobiopterin (first and rate-limiting step in serotonin biosynthesis, overview. Serotonin, i.e. 5-hydroxytryptamine, is a neurotransmitter that modulates central and peripheral functions through action on neurons, smooth muscle, and other cell types) [Shi 2008]; L-tryptophan + tetrahydrobiopterin + O2 -> 5-hydroxy-L-tryptophan + 4a-hydroxytetrahydrobiopterin (rate-limiting step in serotonin, i.e. 5-hydroxytryptamine, biosynthesis) [Calcagno 2007]; L-tryptophan + tetrahydrobiopterin + O2 -> 5-hydroxy-L-tryptophan + 4a-hydroxytetrahydrobiopterin (first and rate-limiting step in serotonin biosynthesis, serotonin, i.e. 5-hydroxytryptamine, is a neurotransmitter with both central and peripheral functions, including the modulation of mood, appetite, hemodynamics, gastrointestinal sensation, secretion, and motility) [Liu 2008]; L-tryptophan + tetrahydrobiopterin + O2 -> 5-hydroxy-L-tryptophan + 4a-hydroxytetrahydrobiopterin (rate-limiting enzyme in serotonin biosynthesis, mice deficient in peripheral tryptophan hydroxylase and serotonin exhibit a reduced risk of thrombosis and thromboembolism) [Peter 2007]; L-tryptophan + tetrahydrobiopterin + O2; comment, then products: TPH catalyzes the first step and rate-limiting reaction in the biosynthesis of 5-hydroxytryptamine, i.e. serotonin, and plays a role in brain and serotonergic neuron development, also TPH1 is involved in behavioural disorders, overview 5-hydroxy-L-tryptophan + 4a-hydroxytetrahydrobiopterin [Nakamura 2007]; L-tryptophan + tetrahydrobiopterin + O2; comment, then products: TPH catalyzes the first step and rate-limiting reaction in the biosynthesis of 5-hydroxytryptamine, i.e. serotonin, and plays a role in brain and serotonergic neuron development, overview 5-hydroxy-L-tryptophan + 4a-hydroxytetrahydrobiopterin [Nakamura 2007]
Natural substrates and products in Mus musculus: additional information; comment, then products: temporal expression pattern of TPH1 and pathway regulation, overview (not stated) [Nakamura 2007]; additional information; comment, then products: temporal expression pattern of TPH2 and pathway regulation, overview (not stated) [Nakamura 2007]; L-tryptophan + tetrahydrobiopterin + O2 -> 5-hydroxy-L-tryptophan + 4a-hydroxytetrahydrobiopterin (the enzyme is responsible for serotonin biosynthesis) [Clark 2008]; L-tryptophan + tetrahydrobiopterin + O2 -> 5-hydroxy-L-tryptophan + 4a-hydroxytetrahydrobiopterin (key enzyme of serotonin synthesis in the brain is tryptophan hydroxylase-2) [Kulikov 2007]; L-tryptophan + tetrahydrobiopterin + O2 -> 5-hydroxy-L-tryptophan + 4a-hydroxytetrahydrobiopterin [Nowak 2012, Laurent 2017, Iida 2015]
Substrates and products in Mus musculus: L-tryptophan + tetrahydropteridine + O2 -> 5-hydroxy-L-tryptophan + dihydropteridine + H2O [Hasegawa 1987, Nakata 1982a]; L-phenylalanine + tetrahydropteridine + O2 -> tyrosine + dihydropteridine + H2O (at a comparable rate of L-tryptophan hydroxylation) [Fujisawa 1987b]; L-tryptophan + 2-amino-4-hydroxy-6-methyl-tetrahydropteridine + O2 <=> ? [Fujisawa 1987b, Nakata 1982a, Park 1994]; L-tryptophan + tetrahydropteridine + O2 -> 5-hydroxy-L-tryptophan + dihydropteridine + H2O (cofactor 2-amino-4-hydroxy-6,7-dimethyltetrahydropteridine) [Fujisawa 1987b]; L-tyrosine + tetrahydropteridine + O2 -> ? (1% of activity with L-tryptophan) [Fujisawa 1987b]; L-phenylalanine + tetrahydropteridine + O2 -> tyrosine + dihydropteridine + H2O [Nakata 1982a]; L-tryptophan + (6R)-L-erythro-5,6,7,8-tetrahydrobiopterin + O2 -> 5-hydroxy-L-tryptophan + 4a-hydroxytetrahydrobiopterin [Hasegawa 2005]; L-tryptophan + tetrahydrobiopterin + O2 -> 5-hydroxy-L-tryptophan + 4a-hydroxytetrahydrobiopterin [Izikki 2007, Shi 2008, Calcagno 2007, Liu 2008, Peter 2007, Nakamura 2007, Clark 2008, Kulikov 2007, Laurent 2017]; L-tryptophan + 6-methyl-tetrahydrobiopterin + O2 -> 5-hydroxy-L-tryptophan + 6-methyl-4a-hydroxytetrahydrobiopterin [Peter 2007]; L-tryptophan + tetrahydrobiopterin + O2 TPH catalyzes the first step and rate-limiting reaction in the biosynthesis of 5-hydroxytryptamine, i.e. serotonin, and plays a role in brain and serotonergic neuron development, also TPH1 is involved in behavioural disorders, overview; products: 5-hydroxy-L-tryptophan + 4a-hydroxytetrahydrobiopterin [Nakamura 2007]; L-tryptophan + tetrahydrobiopterin + O2 TPH catalyzes the first step and rate-limiting reaction in the biosynthesis of 5-hydroxytryptamine, i.e. serotonin, and plays a role in brain and serotonergic neuron development, overview; products: 5-hydroxy-L-tryptophan + 4a-hydroxytetrahydrobiopterin [Nakamura 2007]; temporal expression pattern of TPH1 and pathway regulation, overview; products: (not stated) [Nakamura 2007]; temporal expression pattern of TPH2 and pathway regulation, overview; products: (not stated) [Nakamura 2007]; L-tryptophan + tetrahydrobiopterin -> 5-hydroxy-L-tryptophan + 4a-hydroxytetrahydrobiopterin [Kuhn 2011, Matthes 2010]
Cofactors in Mus musculus: tetrahydrobiopterin [Nowak 2012]
Metals and ions in Mus musculus: Fe2+ (5fold increase in activity) [Fujisawa 1987b, Nakata 1982a]; Fe2+ (required for activity) [Hasegawa 2005]; Fe2+ [Matthes 2010]
Activators (+) in Mus musculus: 2-mercaptoethanol (essential for activation) [Hasegawa 1987]; dithiothreitol [Hasegawa 1987]; dithiothreitol (or other sulfhydryl reagents like 2-mercaptoethanol and L-cysteine are essential for activation, 5fold increase in activity) [Fujisawa 1987b, Nakata 1982a]; L-cysteine [Fujisawa 1987b]; 2-mercaptoethanol (30 mM, 79.3% activity compared to activation with dithiothreitol) [Hasegawa 2005]; 2-mercaptoethylamine (30 mM, 93.8% activity compared to activation with dithiothreitol) [Hasegawa 2005]; 2-mercaptopropionate (30 mM, 11.7% activity compared to activation with dithiothreitol) [Hasegawa 2005]; 3-Mercaptopropionate (30 mM, 22% activity compared to activation with dithiothreitol) [Hasegawa 2005]; dithiothreitol (10 mM) [Hasegawa 2005]; glutathione (30 mM, 16.1% activity compared to activation with dithiothreitol) [Hasegawa 2005]; L-cysteine (30 mM, 79.5% activity compared to activation with dithiothreitol) [Hasegawa 2005]; N-acetylcysteine (30 mM, 31.2% activity compared to activation with dithiothreitol) [Hasegawa 2005]; enzyme expression and activity are increased in hypoxic rats, the effect is partially reversed by 4-chlorophenylalanine and is reduced in TPH1-deficient rats, overview [Izikki 2007]; senescence-accelerated prone mouse 6 show increased serotonin levels, probably due to phosphorylation at Ser58, overview [Niimi 2008]; citalopram raises basal extracellular serotonin levels in DBA/2J, DBA/2N and BALB/c mice carrying the 1473G allele, but not in C57BL/6J and C57BL/6N mice carrying the 1473C allele, overview [Calcagno 2007]; DTT [Peter 2007]; Fe(NH4)2(SO4)2 [Peter 2007]
Inhibitors (-) in Mus musculus: 1,10-phenanthroline [Fujisawa 1987b, Nakata 1982a]; 2,2'-dipyridyl [Fujisawa 1987b, Nakata 1982a]; 4-Fluorotryptophan [Fujisawa 1987b, Nakata 1982a]; 5-Fluorotryptophan [Fujisawa 1987b, Nakata 1982a]; 6-Fluorotryptophan [Fujisawa 1987b, Nakata 1982a]; 8-hydroxyquinoline [Fujisawa 1987b, Nakata 1982a]; L-p-Chlorophenylalanine [Fujisawa 1987b, Nakata 1982a]; 3,4-dihydroxyphenylalanine [Nakata 1982a]; 3,4-Dihydroxyphenylethylamine [Nakata 1982a]; 5-hydroxytryptophan [Nakata 1982a]; L-4-chlorophenylalanine [Nakata 1982a]; L-phenylalanine (competitive vs. tryptophan) [Nakata 1982a]; L-tryptophan (competitive to L-phenylalanine) [Nakata 1982a]; D-Dopa (noncompetitive vs. L-tryptophan and (6R)-L-erythro-5,6,7,8-tetrahydrobiopterin) [Naoi 1994]; dopamine (noncompetitive vs. L-tryptophan and (6R)-L-erythro-5,6,7,8-tetrahydrobiopterin) [Naoi 1994]; L-Dopa (noncompetitive vs. L-tryptophan and (6R)-L-erythro-5,6,7,8-tetrahydrobiopterin) [Naoi 1994]; L-tyrosine (noncompetitive vs. L-tryptophan and (6R)-L-erythro-5,6,7,8-tetrahydrobiopterin) [Naoi 1994]; serotonin (1 mM, 7.5% inhibition, 10 mM, 70% inhibition) [Park 1994]; 4-Chlorophenylalanine (i.e. PCPA, potent inhibitor of TPH) [Izikki 2007]; 3-(4-amino-6-[[(1R)-1-naphthalen-2-ylethyl]amino]-1,3,5-triazin-2-yl)phenylalanine [Shi 2008]; 3-amino-3-[4-(4-amino-6-[[(1R)-1-naphthalen-2-ylethyl]amino]-1,3,5-triazin-2-yl)phenyl]propanoic acid [Shi 2008]; 3-[1-(4-amino-6-[[(1R)-1-naphthalen-2-ylethyl]amino]-1,3,5-triazin-2-yl)piperidin-4-yl]alanine [Shi 2008]; 3-[3-(4-amino-6-[[(1R)-1-naphthalen-2-ylethyl]amino]-1,3,5-triazin-2-yl)-1H-pyrazol-1-yl]alanine [Shi 2008]; 3-[5-(4-amino-6-[[(1R)-1-naphthalen-2-ylethyl]amino]-1,3,5-triazin-2-yl)pyridin-2-yl]alanine [Shi 2008]; 4-(4-amino-6-[[(1R)-1-naphthalen-2-ylethyl]amino]-1,3,5-triazin-2-yl)-2-fluorophenylalanine [Shi 2008]; 4-(4-amino-6-[[(1R)-1-naphthalen-2-ylethyl]amino]-1,3,5-triazin-2-yl)-a-methylphenylalanine [Shi 2008]; 4-(4-amino-6-[[(1R)-1-naphthalen-2-ylethyl]amino]-1,3,5-triazin-2-yl)-L-phenylalanine [Shi 2008]; 4-(5-[[(1-hydroxy-1,2,3,4-tetrahydronaphthalen-2-yl)methyl]amino]pyrazin-2-yl)-L-phenylalanine [Shi 2008]; 4-(5-[[(1-hydroxynaphthalen-2-yl)methyl]amino]pyrazin-2-yl)-L-phenylalanine [Shi 2008]; 4-(5-[[(2'-methylbiphenyl-2-yl)methyl]amino]pyrazin-2-yl)-L-phenylalanine [Shi 2008]; 4-(5-[[(9-ethyl-9H-carbazol-3-yl)methyl]amino]pyrazin-2-yl)-L-phenylalanine [Shi 2008]; 4-(5-[[3-(cyclopentyloxy)-4-methoxybenzyl]amino]pyrazin-2-yl)-L-phenylalanine [Shi 2008]
Inhibitors (-) in Mus musculus: 4-Chlorophenylalanine [Shi 2008]; 4-ethynylphenylalanine [Shi 2008]; 4-[4-amino-6-(1-naphthalen-2-ylethoxy)-1,3,5-triazin-2-yl]-L-phenylalanine [Shi 2008]; 4-[4-amino-6-(2,2,2-trifluoro-1-naphthalen-2-ylethoxy)-1,3,5-triazin-2-yl]-L-phenylalanine [Shi 2008]; 4-[4-amino-6-(2,2,2-trifluoro-1-[2-[3-(trifluoromethyl)-1H-pyrazol-1-yl]phenyl]ethoxy)-1,3,5-triazin-2-yl]-L-phenylalanine [Shi 2008]; 4-[4-amino-6-[2,2,2-trifluoro-1-(2-furan-2-ylphenyl)ethoxy]-1,3,5-triazin-2-yl]-L-phenylalanine [Shi 2008]; 4-[4-amino-6-[2,2,2-trifluoro-1-(3'-methylbiphenyl-2-yl)ethoxy]-1,3,5-triazin-2-yl]-L-phenylalanine [Shi 2008]; 4-[4-amino-6-[2,2,2-trifluoro-1-(5-furan-2-ylthiophen-2-yl)ethoxy]-1,3,5-triazin-2-yl]-L-phenylalanine [Shi 2008]; 4-[5-[(3,4-dimethoxybenzyl)amino]pyrazin-2-yl]-L-phenylalanine [Shi 2008]; 4-[5-[(4-cyanobenzyl)amino]pyrazin-2-yl]-L-phenylalanine [Shi 2008]; 4-[5-[(biphenyl-4-ylmethyl)amino]pyrazin-2-yl]-L-phenylalanine [Shi 2008]; 4-[5-[(cyclohexylmethyl)amino]pyrazin-2-yl]-L-phenylalanine [Shi 2008]; 4-[5-[(furan-3-ylmethyl)amino]pyrazin-2-yl]-L-phenylalanine [Shi 2008]; 4-[5-[(pyridin-3-ylmethyl)amino]pyrazin-2-yl]-L-phenylalanine [Shi 2008]; 4-[5-[(quinolin-3-ylmethyl)amino]pyrazin-2-yl]-L-phenylalanine [Shi 2008]; LP-533401 [Liu 2008]; LP-615819 [Liu 2008]; development and pharmacokinetic and pharmacodynamic effects of inhibitors inhibiting specifically the enzyme in the gastrointestinal tract, inhibitory potency on different genotypes, overview [Liu 2008]; development of antithrombotic miniribozymes that target peripheral tryptophan hydroxylase, overview [Peter 2007]; glucocorticoids inhibits TPH2 expression, the suppression is blocked by mifepristone, i.e. RU-486 [Clark 2008]; 4-(4-amino-6-[[(1R)-1-naphthalen-2-ylethyl]amino]-1,3,5-triazin-2-yl)-L-phenylalanine (substituted 3-(4-(1,3,5-triazin-2-yl)-phenyl)-2-aminopropanoic acid, which can selectively reduce serotonin levels in the intestine without affecting levels in the brain. It can selectively inhibit peripheral 5-HT synthesis without effects on the central nervous system because of very poor systemic exposure and the inability to cross the blood-brain barrier) [Jin 2009]; oxidation inhibits activity and leads to the formation of high molecular weight aggregates in a dithiothreitol-reversible manner, only cysteine-less mutants are resistant to this effect [Kuhn 2011]; 4-chloro-L-phenylalanine (irreversible inhibitor) [Matthes 2010]

References:
[Hasegawa 1987] Hasegawa, H.; Ichiyama, A. Tryptophan 5-monooxygenase from mouse mastocytoma: high-performance liquid chromatography assay (1987), Methods Enzymol., 142, 88-92.
[Fujisawa 1987b] Fujisawa, H.; Nakata, H. Tryptophan 5-monooxygenase from mouse mastocytoma clone P815 (1987), Methods Enzymol., 142, 93-96.
[Nakata 1982a] Nakata, H.; Fujisawa, H. Tryptophan 5-monooxygenase from mouse mastocytoma P815. A simple purification and general properties (1982), Eur. J. Biochem., 124, 595-601.
[Naoi 1994] Naoi, M.; Maruyama, W.; Takahashi, T.; Ota, M.; Parvez, H. Inhibition of tryptophan hydroxylase by dopamine and the precursor amino acids (1994), Biochem. Pharmacol., 48, 207-211.
[Park 1994] Park, D.H.; Stone, D.M.; Kim, K.S.; Joh, T.H. Characterization of recombinant mouse tryptophan hydroxylase expressed in Escherichia coli (1994), Mol. Cell. Neurosci., 5, 87-93.
[Kowlessur 1999] Kowlessur, D.; Kaufman, S. Cloning and expression of recombinant human pineal tryptophan hydroxylase in Escherichia coli: purification and characterization of the cloned enzyme (1999), Biochim. Biophys. Acta, 1434, 317-330.
[McKinney 2001] McKinney, J.; Teigen, K.; Froystein, N.A.; Salauen, C.; Knappskog, P.M.; Haavik, J.; Martinez, A. Conformation of the substrate and pterin cofactor bound to human tryptophan hydroxylase. Important role of Phe313 in substrate specificity (2001), Biochemistry, 40, 15591-15601.
[Yohrling 2002] Yohrling, I.G.; Jiang, G.C.; DeJohn, M.M.; Robertson, D.J.; Vrana, K.E.; Cha, J.H. Inhibition of tryptophan hydroxylase activity and decreased 5-HT1A receptor binding in a mouse model of Huntington's disease (2002), J. Neurochem., 82, 1416-1423.
[Walther 2003a] Walther, D.J.; Bader, M. A unique central tryptophan hydroxylase isoform (2003), Biochem. Pharmacol., 66, 1673-1680.
[Wang 2002] Wang, L.; Erlandsen, H.; Haavik, J.; Knappskog, P.M.; Stevens, R.C. Three-dimensional structure of human tryptophan hydroxylase and its implications for the biosynthesis of the neutrotransmitters serotonin and melatonin (2002), Biochemistry, 41, 12569-12574.
[McKinney 2005] McKinney, J.; Knappskog, P.M.; Haavik, J. Different properties of the central and peripheral forms of human tryptophan hydroxylase (2005), J. Neurochem., 92, 311-320.
[McKinney 2004] McKinney, J.; Knappskog, P.M.; Pereira, J.; Ekern, T.; Toska, K.; Kuitert, B.B.; Levine, D.; Gronenborn, A.M.; Martinez, A.; Haavik, J. Expression and purification of human tryptophan hydroxylase from Escherichia coli and Pichia pastoris (2004), Protein Expr. Purif., 33, 185-194.
[Walther 2003b] Walther, D.J.; Peter, J.U.; Bashammakh, S.; Hortnagl, H.; Voits, M.; Fink, H.; Bader, M. Synthesis of serotonin by a second tryptophan hydroxylase isoform (2003), Science, 299, 76.
[Zhang 2004] Zhang, X.; Beaulieu, J.M.; Sotnikova, T.D.; Gainetdinov, R.R.; Caron, M.G. Tryptophan hydroxylase-2 controls brain serotonin synthesis (2004), Science, 305, 217.
[Hasegawa 2005] Hasegawa, H.; Ichiyama, A. Distinctive iron requirement of tryptophan 5-monooxygenase: TPH1 requires dissociable ferrous iron (2005), Biochem. Biophys. Res. Commun., 338, 277-284.
[Zhang 2006] Zhang, X.; Beaulieu, J.M.; Gainetdinov, R.R.; Caron, M.G. Functional polymorphisms of the brain serotonin synthesizing enzyme tryptophan hydroxylase-2 (2006), Cell. Mol. Life Sci., 63, 6-11.
[Winge 2007] Winge, I.; McKinney, J.A.; Knappskog, P.M.; Haavik, J. Characterization of wild-type and mutant forms of human tryptophan hydroxylase 2 (2007), J. Neurochem., 100, 1648-1657.
[Cervo 2005] Cervo, L.; Canetta, A.; Calcagno, E.; Burbassi, S.; Sacchetti, G.; Caccia, S.; Fracasso, C.; Albani, D.; Forloni, G.; Invernizzi, R.W. Genotype-dependent activity of tryptophan hydroxylase-2 determines the response to citalopram in a mouse model of depression (2005), J. Neurosci., 25, 8165-8172.
[Ogawa 2006] Ogawa, S.; Ichinose, H. Effect of metals and phenylalanine on the activity of human tryptophan hydroxylase-2: comparison with that on tyrosine hydroxylase activity (2006), Neurosci. Lett., 401, 261-265.
[Hong 2007] Hong, K.W.; Sugawara, Y.; Hasegawa, H.; Hayasaka, I.; Hashimoto, R.; Ito, S.; Inoue-Murayama, M. A new gain-of-function allele in chimpanzee tryptophan hydroxylase 2 and the comparison of its enzyme activity with that in humans and rats (2007), Neurosci. Lett., 412, 195-200.
[Gacek 2008] Gacek, P.; Conner, T.S.; Tennen, H.; Kranzler, H.R.; Covault, J. Tryptophan hydroxylase 2 gene and alcohol use among college students (2008), Addict. Biol., 13, 440-448.
[Wilson 2008] Wilson, S.T.; Stanley, B.; Brent, D.A.; Oquendo, M.A.; Huang, Y.Y.; Mann, J.J. The tryptophan hydroxylase-1 A218C polymorphism is associated with diagnosis, but not suicidal behavior, in borderline personality disorder (2008), Am. J. Med. Genet., 150B, 202-208.
[Izikki 2007] Izikki, M.; Hanoun, N.; Marcos, E.; Savale, L.; Barlier-Mur, A.M.; Saurini, F.; Eddahibi, S.; Hamon, M.; Adnot, S. Tryptophan hydroxylase 1 knockout and tryptophan hydroxylase 2 polymorphism: effects on hypoxic pulmonary hypertension in mice (2007), Am. J. Physiol. Lung Cell. Mol. Physiol., 293, L1045-L1052.
[Lin 2007] Lin, Y.M.; Chao, S.C.; Chen, T.M.; Lai, T.J.; Chen, J.S.; Sun, H.S. Association of functional polymorphisms of the human tryptophan hydroxylase 2 gene with risk for bipolar disorder in Han Chinese (2007), Arch. Gen. Psychiatry, 64, 1015-1024.
[Niimi 2008] Niimi, K.; Takahashi, E.; Itakura, C. Emotional behavior and expression patterns of tyrosine hydroxylase and tryptophan hydroxylase in senescence-accelerated mouse (SAM) P6 mice (2008), Behav. Brain Res., 188, 329-336.
[Winge 2008] Winge, I.; McKinney, J.A.; Ying, M.; DSantos, C.S.; Kleppe, R.; Knappskog, P.M.; Haavik, J. Activation and stabilization of human tryptophan hydroxylase 2 by phosphorylation and 14-3-3 binding (2008), Biochem. J., 410, 195-204.
[Scheuch 2007] Scheuch, K.; Lautenschlager, M.; Grohmann, M.; Stahlberg, S.; Kirchheiner, J.; Zill, P.; Heinz, A.; Walther, D.J.; Priller, J. Characterization of a functional promoter polymorphism of the human tryptophan hydroxylase 2 gene in serotonergic raphe neurons (2007), Biol. Psychiatry, 62, 1288-1294.
[Lopez de Lara 2007] Lopez de Lara, C.; Brezo, J.; Rouleau, G.; Lesage, A.; Dumont, M.; Alda, M.; Benkelfat, C.; Turecki, G. Effect of tryptophan hydroxylase-2 gene variants on suicide risk in major depression (2007), Biol. Psychiatry, 62, 72-80.
[Reuter 2008] Reuter, M.; Esslinger, C.; Montag, C.; Lis, S.; Gallhofer, B.; Kirsch, P. A functional variant of the tryptophan hydroxylase 2 gene impacts working memory: A genetic imaging study (2008), Biol. Psychol., 79, 111-117.
[Canli 2008] Canli, T.; Congdon, E.; Todd Constable, R.; Lesch, K.P. Additive effects of serotonin transporter and tryptophan hydroxylase-2 gene variation on neural correlates of affective processing (2008), Biol. Psychol., 79, 118-125.
[Cichon 2008] Cichon, S.; Winge, I.; Mattheisen, M.; Georgi, A.; Karpushova, A.; Freudenberg, J.; Freudenberg-Hua, Y.; Babadjanova, G.; Van Den Bogaert, A.; Abramova, L.I.; Kapiletti, S.; Knappskog, P.M.; McKinney, J.; Maier, W.; Jamra, R.A.; Schulze, T.G.; Schumacher, J.; Propping, P.; Rietschel, M.; Haavik, J. Brain-specific tryptophan hydroxylase 2 (TPH2): a functional Pro206Ser substitution and variation in the 5'-region are associated with bipolar affective disorder (2008), Hum. Mol. Genet., 17, 87-97.
[Gizatullin 2008] Gizatullin, R.; Zaboli, G.; Joensson, E.G.; Asberg, M.; Leopardi, R. The tryptophan hydroxylase (TPH) 2 gene unlike TPH-1 exhibits no association with stress-induced depression (2008), J. Affect. Disord., 107, 175-179.
[Porter 2008] Porter, R.J.; Mulder, R.T.; Joyce, P.R.; Miller, A.L.; Kennedy, M. Tryptophan hydroxylase gene (TPH1) and peripheral tryptophan levels in depression (2008), J. Affect. Disord., 109, 209-212.
[Patel 2007] Patel, P.D.; Bochar, D.A.; Turner, D.L.; Meng, F.; Mueller, H.M.; Pontrello, C.G. Regulation of tryptophan hydroxylase-2 gene expression by a bipartite RE-1 silencer of transcription/neuron restrictive silencing factor (REST/NRSF) binding motif (2007), J. Biol. Chem., 282, 26717-26724.
[Murphy 2008] Murphy, K.L.; Zhang, X.; Gainetdinov, R.R.; Beaulieu, J.M.; Caron, M.G. A regulatory domain in the N terminus of tryptophan hydroxylase 2 controls enzyme expression (2008), J. Biol. Chem., 283, 13216-13224.
[Reuter 2007] Reuter, M.; Ott, U.; Vaitl, D.; Hennig, J. Impaired executive control is associated with a variation in the promoter region of the tryptophan hydroxylase 2 gene (2007), J. Cogn. Neurosci., 19, 401-408.
[Shi 2008] Shi, Z.C.; Devasagayaraj, A.; Gu, K.; Jin, H.; Marinelli, B.; Samala, L.; Scott, S.; Stouch, T.; Tunoori, A.; Wang, Y.; Zang, Y.; Zhang, C.; Kimball, S.D.; Main, A.J.; Sun, W.; Yang, Q.; Nouraldeen, A.; Yu, X.Q.; Buxton, E.; Patel, S.; Nguyen, N.; Swaffield, J.; Powell, D.R.; Wilson, A.; Liu, Q. Modulation of peripheral serotonin levels by novel tryptophan hydroxylase inhibitors for the potential treatment of functional gastrointestinal disorders (2008), J. Med. Chem., 51, 3684-3687.
[Tenner 2007] Tenner, K.; Walther, D.; Bader, M. Influence of human tryptophan hydroxylase 2 N- and C-terminus on enzymatic activity and oligomerization (2007), J. Neurochem., 102, 1887-1894.
[Calcagno 2007] Calcagno, E.; Canetta, A.; Guzzetti, S.; Cervo, L.; Invernizzi, R.W. Strain differences in basal and post-citalopram extracellular 5-HT in the mouse medial prefrontal cortex and dorsal hippocampus: relation with tryptophan hydroxylase-2 activity (2007), J. Neurochem., 103, 1111-1120.
[Kuhn 2007] Kuhn, D.M.; Sakowski, S.A.; Geddes, T.J.; Wilkerson, C.; Haycock, J.W. Phosphorylation and activation of tryptophan hydroxylase 2: identification of serine-19 as the substrate site for calcium, calmodulin-dependent protein kinase II (2007), J. Neurochem., 103, 1567-1573.
[Lenicov 2007] Lenicov, F.R.; Lemonde, S.; Czesak, M.; Mosher, T.M.; Albert, P.R. Cell-type specific induction of tryptophan hydroxylase-2 transcription by calcium mobilization (2007), J. Neurochem., 103, 2047-2057.
[Liu 2008] Liu, Q.; Yang, Q.; Sun, W.; Vogel, P.; Heydorn, W.; Yu, X.Q.; Hu, Z.; Yu, W.; Jonas, B.; Pineda, R.; Calderon-Gay, V.; Germann, M.; ONeill, E.; Brommage, R.; Cullinan, E.; Platt, K.; Wilson, A.; Powell, D.; Sands, A.; Zambrowicz, B.; Shi, Z.C. Discovery and characterization of novel tryptophan hydroxylase inhibitors that selectively inhibit serotonin synthesis in the gastrointestinal tract (2008), J. Pharmacol. Exp. Ther., 325, 47-55.
[Peter 2007] Peter, J.; Alenina, N.; Bader, M.; Walther, D.J. Development of antithrombotic miniribozymes that target peripheral tryptophan hydroxylase (2007), Mol. Cell. Biochem., 295, 205-215.
[Nakamura 2007] Nakamura, K.; Hasegawa, H. Developmental role of tryptophan hydroxylase in the nervous system (2007), Mol. Neurobiol., 35, 45-54.
[Lim 2007] Lim, J.E.; Pinsonneault, J.; Sadee, W.; Saffen, D. Tryptophan hydroxylase 2 (TPH2) haplotypes predict levels of TPH2 mRNA expression in human pons (2007), Mol. Psychiatry, 12, 491-501.
[Clark 2008] Clark, J.A.; Flick, R.B.; Pai, L.Y.; Szalayova, I.; Key, S.; Conley, R.K.; Deutch, A.Y.; Hutson, P.H.; Mezey, E. Glucocorticoid modulation of tryptophan hydroxylase-2 protein in raphe nuclei and 5-hydroxytryptophan concentrations in frontal cortex of C57/Bl6 mice (2008), Mol. Psychiatry, 13, 498-506.
[Bach-Mizrachi 2008] Bach-Mizrachi, H.; Underwood, M.D.; Tin, A.; Ellis, S.P.; Mann, J.J.; Arango, V. Elevated expression of tryptophan hydroxylase-2 mRNA at the neuronal level in the dorsal and median raphe nuclei of depressed suicides (2008), Mol. Psychiatry, 13, 507-13, 465.
[Haghighi 2008] Haghighi, F.; Bach-Mizrachi, H.; Huang, Y.Y.; Arango, V.; Shi, S.; Dwork, A.J.; Rosoklija, G.; Sheng, H.T.; Morozova, I.; Ju, J.; Russo, J.J.; Mann, J.J. Genetic architecture of the human tryptophan hydroxylase 2 gene: existence of neural isoforms and relevance for major depression (2008), Mol. Psychiatry, 13, 813-820.
[Zill 2007] Zill, P.; Preuss, U.W.; Koller, G.; Bondy, B.; Soyka, M. SNP- and haplotype analysis of the tryptophan hydroxylase 2 gene in alcohol-dependent patients and alcohol-related suicide (2007), Neuropsychopharmacology, 32, 1687-1694.
[Watanabe 2007] Watanabe, Y.; Nunokawa, A.; Kaneko, N.; Someya, T. The tryptophan hydroxylase 1 (TPH1) gene and risk of schizophrenia: a moderate-scale case-control study and meta-analysis (2007), Neurosci. Res., 59, 322-326.
[Tzvetkov 2008] Tzvetkov, M.V.; Brockmoeller, J.; Roots, I.; Kirchheiner, J. Common genetic variations in human brain-specific tryptophan hydroxylase-2 and response to antidepressant treatment (2008), Pharmacogenet. Genomics, 18, 495-506.
[Ham 2007] Ham, B.; Lee, B.; Paik, J.; Kang, R.; Choi, M.; Choi, I.; Lee, M. Association between the tryptophan hydroxylase-1 gene A218C polymorphism and citalopram antidepressant response in a Korean population (2007), Prog. Neuropsychopharmacol. Biol. Psychiatry, 31, 104-107.
[Kulikov 2007] Kulikov, A.V.; Osipova, D.V.; Popova, N.K. The C1473G polymorphism in gene tph2 is the main factor mediating the genetically defined variability of tryptophan hydroxylase-2 activity in the mouse brain (2007), Russ. J. Genet., 43, 1408-1412.
[Kino 2009] Kino, K.; Hara, R.; Nozawa, A. Enhancement of L-tryptophan 5-hydroxylation activity by structure-based modification of L-phenylalanine 4-hydroxylase from Chromobacterium violaceum (2009), J. Biosci. Bioeng., 108, 184-189.
[Jin 2009] Jin, H.; Cianchetta, G.; Devasagayaraj, A.; Gu, K.; Marinelli, B.; Samala, L.; Scott, S.; Stouch, T.; Tunoori, A.; Wang, Y.; Zang, Y.; Zhang, C.; David Kimball, S.; Main, A.J.; Ding, Z.M.; Sun, W.; Yang, Q.; Yu, X.Q.; Powell, D.R.; Wilson, A.; Liu, Q.; Shi, Z.C. Substituted 3-(4-(1,3,5-triazin-2-yl)-phenyl)-2-aminopropanoic acids as novel tryptophan hydroxylase inhibitors (2009), Bioorg. Med. Chem. Lett., 19, 5229-5232.
[Heydendael 2009] Heydendael, W.; Jacobson, L. Glucocorticoid status affects antidepressant regulation of locus coeruleus tyrosine hydroxylase and dorsal raphe tryptophan hydroxylase gene expression (2009), Brain Res., 1288, 69-78.
[McKinney 2009] McKinney, J.A.; Turel, B.; Winge, I.; Knappskog, P.M.; Haavik, J. Functional properties of missense variants of human tryptophan hydroxylase 2 (2009), Hum. Mutat., 30, 787-794.
[Windahl 2009] Windahl, M.; Boesen, J.; Karlsen, P.; Christensen, H. Expression, purification and enzymatic characterization of the catalytic domains of human tryptophan hydroxylase isoforms (2009), Protein J., 28, 400-406.
[Calvo 2010] Calvo, A.C.; Scherer, T.; Pey, A.L.; Ying, M.; Winge, I.; McKinney, J.; Haavik, J.; Thoeny, B.; Martinez, A. Effect of pharmacological chaperones on brain tyrosine hydroxylase and tryptophan hydroxylase 2 (2010), J. Neurochem., 114, 853-863.
[Kuhn 2011] Kuhn, D.M.; Sykes, C.E.; Geddes, T.J.; Jaunarajs, K.L.; Bishop, C. Tryptophan hydroxylase 2 aggregates through disulfide cross-linking upon oxidation: possible link to serotonin deficits and non-motor symptoms in Parkinsons disease (2011), J. Neurochem., 116, 426-437.
[Matthes 2010] Matthes, S.; Mosienko, V.; Bashammakh, S.; Alenina, N.; Bader, M. Tryptophan hydroxylase as novel target for the treatment of depressive disorders (2010), Pharmacology, 85, 95-109.
[Rotberg 2013] Rotberg, B.; Kronenberg, S.; Carmel, M.; Frisch, A.; Brent, D.; Zalsman, G.; Apter, A.; Weizman, A. Additive effects of 5-HTTLPR (serotonin transporter) and tryptophan hydroxylase 2 G-703T gene polymorphisms on the clinical response to citalopram among children and adolescents with depression and anxiety disorders (2013), J. Child Adolesc. Psychopharmacol., 23, 117-122.
[Nowak 2012] Nowak, E.C.; de Vries, V.C.; Wasiuk, A.; Ahonen, C.; Bennett, K.A.; Le Mercier, I.; Ha, D.G.; Noelle, R.J. Tryptophan hydroxylase-1 regulates immune tolerance and inflammation (2012), J. Exp. Med., 209, 2127-2135.
[Zhang 2016] Zhang, S.; Hinck, C.S.; Fitzpatrick, P.F. The regulatory domain of human tryptophan hydroxylase 1 forms a stable dimer (2016), Biochem. Biophys. Res. Commun., 476, 457-461 .
[Laurent 2017] Laurent, L.; Deroy, K.; St-Pierre, J.; Cote, F.; Sanderson, J.T.; Vaillancourt, C. Human placenta expresses both peripheral and neuronal isoform of tryptophan hydroxylase (2017), Biochimie, 140, 159-165 .
[Goldberg 2016b] Goldberg, D.R.; De Lombaert, S.; Aiello, R.; Bourassa, P.; Barucci, N.; Zhang, Q.; Paralkar, V.; Stein, A.J.; Valentine, J.; Zavadoski, W. Discovery of acyl guanidine tryptophan hydroxylase-1 inhibitors (2016), Bioorg. Med. Chem. Lett., 26, 2855-2860 .
[Tidemand 2016] Tidemand, K.; Christensen, H.; Hoeck, N.; Harris, P.; Boesen, J.; Peters, G. Stabilization of tryptophan hydroxylase 2 by L-phenylalanine-induced dimerization (2016), FEBS Open Bio, 6, 987-999 .
[Petrassi 2017] Petrassi, M.; Barber, R.; Be, C.; Beach, S.; Cox, B.; DSouza, A.M.; Duggan, N.; Hussey, M.; Fox, R.; Hunt, P.; Jarai, G.; Kosaka, T.; Oakley, P.; Patel, V.; Press, N.; Rowlands, D.; Scheufler, C.; Schmidt, O.; Srinivas, H.; Turner, M.; Turner, R.; Westwick, J.; Wolfreys, A.; Pathan, N.; Watson, S.; Thomas, M. Identification of a novel allosteric inhibitory site on tryptophan hydroxylase 1 enabling unprecedented selectivity over all related hydroxylases (2017), Front. Pharmacol., 8, 240 .
[Iida 2015] Iida, H.; Ogihara, T.; Min, M.K.; Hara, A.; Kim, Y.G.; Fujimaki, K.; Tamaki, M.; Fujitani, Y.; Kim, H.; Watada, H. Expression mechanism of tryptophan hydroxylase 1 in mouse islets during pregnancy (2015), J. Mol. Endocrinol., 55, 41-53 .
[Coyle 2016] Coyle, D.; Murphy, J.M.; Doyle, B.; ODonnell, A.M.; Gillick, J.; Puri, P. Altered tryptophan hydroxylase 2 expression in enteric serotonergic nerves in Hirschsprungs-associated enterocolitis (2016), World J. Gastroenterol., 22, 4662-4672 .